hemoglobin subunit mu
KEGG ortholog K13828
Symbol: HBM

Functional classification:
  KEGG Orthology (KO) > Not Included in Pathway or Brite > Unclassified: signaling and cellular processes > Others

Genes in model organisms:
  Homo sapiens (human): HBM

References:
  Goh SH et al. A newly discovered human alpha-globin gene. Blood 106:1466-72 (2005) PMID:15855277
